MONOMER0-4189 (cpd29390) in ModelSEED biochemistry

Formed in:
- EG12385-MONOMER + MONOMER0-4194 <=> MONOMER0-4189 + RCSC-MONOMER (rxn28766)
Consumed in:
- MONOMER0-4189 + RCSB-MONOMER <=> CPLX0-7884 + EG12385-MONOMER (rxn28768)